EC 3.2.1.139: alpha-glucuronidase (BRENDA) (part 3 of 3)
Reaction: an alpha-D-glucuronoside + H2O = an alcohol + D-glucuronate

Lee, C.C.; Kibblewhite, R.E.; Wagschal, K.; Li, R.; Robertson, G.H.; Orts, W.J. Isolation and characterization of a novel GH67 alpha-glucuronidase from a mixed culture (2012), J. Ind. Microbiol. Biotechnol., 39, 1245-1251.
Organisms: uncultured bacterium
Protein: gene deg75-AG
Substrates and products: birchwood xylan + H2O -> ? (product: release of reduced sugar); the enzyme functions synergistically with xylanase in the hydrolysis of xylan substrate. The main products of the hydrolysis reaction are xylotriose, xylotetraose, and xylopentaose
Metals and ions: Mn2+ (17% activation at 1 mM)
Inhibitors (-): Ca2+ (14% inhibition at 1 mM)
Specific activity: 11.7 µmol/min/mg (purified recombinant enzyme, pH 8.0, 45°C)
Function: the enzyme protein sequence contains two highly conserved amino acids, D43 and E462, that are implicated as critical catalytic residues
pH optimum: 7-8
pH range: 5.5-9.5 (activity range, profile overview)
Temperature optimum: 45 °C
Temperature range: 30-60 °C (activity range, profile overview)
Cloning: gene deg75-AG, DNA and amino acid sequence determination and analysis, recombinant expression of His6-tagged enzyme in Escherichia coli strain BL21(DE3)pLysE
Purification: recombinant His6-tagged enzyme from Escherichia coli strain BL21(DE3)pLysE by immobilized metal affinity chromatography and gell filtration
Names used: DEG75-AG; GH67 alpha-glucuronidase

Lee, C.C.; Kibblewhite, R.E.; Wagschal, K.; Li, R.; Orts, W.J. Isolation of alpha-glucuronidase enzyme from a rumen metagenomic library (2012), Protein J., 31, 206-211.
Organisms: uncultured bacterium
Protein: gene rum630-AG, isolated from a mixed population of microorganisms from rumen
Substrates and products: birchwood xylan + H2O -> ?; the enzyme functions synergistically with a GH10 endoxylanase enzyme to hydrolyze the substrate
Function: physiological function (alpha-glucuronidase enzymes play an essential role in the full enzymatic hydrolysis of hemicellulose)
pH optimum: 7 (assay at)
Temperature optimum: 40 °C (assay at)
Cloning: the gene is isolated from a rumen metagenomic library
Names used: RUM630-AG

Rhee, M.; Sawhney, N.; Kim, Y.; Rhee, H.; Hurlbert, J.; St. John, F.; Nong, G.; Rice, J.; Preston, J. GH115 alpha-glucuronidase and GH11 xylanase from Paenibacillus sp. JDR-2: potential roles in processing glucuronoxylans (2016), Appl. Microbiol. Biotechnol., 101, 1465-1476.
Organisms: Paenibacillus sp.
Protein: C6D678
Substrates and products: 4-O-methyl-alpha-D-glucopyranosyl-(1->2)-beta-D-xylopyranosyl-(1->4)-(beta-D-xylopyranosyl-(1->4))n-beta-D-xylopyranose + H2O => 4-O-methyl-alpha-D-glucopyranose + beta-D-xylopyranosyl-(1->4)-(beta-D-xylopyranosyl-(1->4))n-beta-D-xylopyranose; 4-O-methyl-alpha-D-glucopyranosyl-(1->2)-beta-D-xylopyranosyl-(1->4)-beta-D-xylopyranosyl-(1->4)-beta-D-xylopyranose + H2O => 4-O-methyl-alpha-D-glucopyranose + beta-D-xylopyranosyl-(1->4)-beta-D-xylopyranosyl-(1->4)-beta-D-xylopyranose; 4-O-methyl-alpha-D-glucopyranosyl-(1->2)-beta-D-xylopyranosyl-(1->4)-beta-D-xylopyranosyl-(1->4)-beta-D-xylopyranosyl-(1->4)-beta-D-xylopyranose + H2O => 4-O-methyl-alpha-D-glucopyranose + beta-D-xylopyranosyl-(1->4)-beta-D-xylopyranosyl-(1->4)-beta-D-xylopyranosyl-(1->4)-beta-D-xylopyranose
Specific activity: 5.9 µmol/min/mg (substrate 4-O-methyl-alpha-D-glucopyranosyl-(1->2)-beta-D-xylopyranosyl-(1->4)-beta-D-xylopyranosyl-(1->4)-beta-D-xylopyranose, pH not specified in the publication, temperature not specified in the publication); 16.3 µmol/min/mg (substrate 4-O-methyl-alpha-D-glucopyranosyl-(1->2)-beta-D-xylopyranosyl-(1->4)-beta-D-xylopyranosyl-(1->4)-beta-D-xylopyranose, pH not specified in the publication, temperature not specified in the publication)
Function: physiological function (the enzyme catalyzes removal of 4-O-methylglucuronate residues alpha-1,2 linked to internal xylose residues in oligoxylosides generated by GH11 and GH30 xylanases and releases methylglucuronate from polymeric methylglucuronoxylan)
Expression: up-regulated (enhanced expression during growth on xylans)
Crystal structure: molecular modeling of structure. The likely catalytic residues are Asp303 (nucleophile) and Glu350 (proton donor). An arginine (Arg299 in Pjdr2) is conserved in all the Agu115 enzymes considered. The xylose-binding cleft bounded by Trp249 and Val426 in Agu115A is predicted to be lined by Trp272 and Met401 in the Agu115A model
Names used: Agu115A; Pjdr2_5977

McKee, L.S.; Sunner, H.; Anasontzis, G.E.; Toriz, G.; Gatenholm, P.; Bulone, V.; Vilaplana, F.; Olsson, L. A GH115 alpha-glucuronidase from Schizophyllum commune contributes to the synergistic enzymatic deconstruction of softwood glucuronoarabinoxylan (2016), Biotechnol. Biofuels, 9, 002.
Organisms: Schizophyllum commune
Substrates and products: spruce gluconoarabinoxylan + H2O -> 4-O-methyl-D-glucuronic acid + ?
Function: physiological function (the enzyme removes (4-O-methyl)-glucuronic acid ((Me)GlcA) residues from polymeric and oligomeric xylan. The enzyme is required for the complete deconstruction of spruce glucuronoarabinoxylan and acts synergistically with other xylan-degrading enzymes, specifically a xylanase (Xyn10C), an alpha-L-arabinofuranosidase (AbfA), and a beta-xylosidase (XynB). Each enzyme in this mixture showed varying degrees of potentiation by the other activities, likely due to increased physical access to their respective target monosaccharides. The exo-acting Agu115 and AbfA are unable to remove all of their respective target side chain decorations from gluconoarabinoxylan, but their specific activity is significantly boosted by the addition of the endo-Xyn10C xylanase)
pH optimum: 5.8
Temperature optimum: 40 °C
pH stability: 6-8
Thermal stability: 40 °C (stable up to)
Cloning: expression in Pichia pastoris
Application: degradation (an enzymatic cocktail consisting of Agu115 with xylanase (Xyn10C), an alpha-L-arabinofuranosidase (AbfA), and a beta-xylosidase (XynB) achieves almost complete conversion of glucuronoarabinoxylan to arabinofuranose, xylopyranose, and methyl glucuronate monosaccharides. Addition of isoform Agu115 to the enzymatic cocktail contributes specifically to 25% of the conversion)

Martinez, P.M.; Appeldoorn, M.M.; Gruppen, H.; Kabel, M.A. The two Rasamsonia emersonii alpha-glucuronidases, ReGH67 and ReGH115, show a different mode-of-action towards glucuronoxylan and glucuronoxylo-oligosaccharides (2016), Biotechnol. Biofuels, 9, 105.
Organisms: Rasamsonia emersonii
Protein: A0A168KIJ9, Q8X211
Substrates and products: beechwood xylan + H2O -> 4-O-methylglucuronoxylan + ?; birchwood xylan + H2O -> 4-O-methylglucuronoxylan + ?; isoform GH115 is able to release 4-O-methylglucuronoxylan from both polymeric 4-O-methylglucuronoxylan and 4-O-methylglucurono-xylo-oligosaccharides. GH115 cleaves 4-O-ethylglucuronoxylan from both internal and non-reducing end xylosyl residues, with the exception of 4-O-methylglucuronate attached to the non-reducing end of a xylotriose oligosaccharide; isoform GH67 is able to release O-methylglucuronoxylan from O-methylglucuronoxylan-substituted xylo-oligosaccharides (UAmeXOS), but only the O-methylglucuronoxylan linked to the non-reducing end xylosyl residue is cleaved
Subunits: x * 100000, SDS-PAGE; x * 150000, SDS-PAGE
Molecular weight: 100000 Da (x * 100000, SDS-PAGE); 150000 Da (x * 150000, SDS-PAGE)
pH optimum: 4
Temperature optimum: 70 °C
Cloning: overexpression in Aspergillus niger
Names used: aGlu; AguA; GH115; GH67

Chong, S.; Derba-Maceluch, M.; Koutaniemi, S.; Gomez, L.; McQueen-Mason, S.; Tenkanen, M.; Mellerowicz, E. Active fungal GH115 alpha-glucuronidase produced in Arabidopsis thaliana affects only the UX1-reactive glucuronate decorations on native glucuronoxylans (2015), BMC Biotechnol., 15, 56.
Organisms: Schizophyllum commune
Function: physiological function (expression in Arabidopsis thaliana and targeting to apoplast. The enzyme is active on the internally substituted aldopentaouronic acid. The transgenic plants do not show any change in growth or in lignocellulose saccharification. The cell wall (Me)GlcA and other non-cellulosic sugars, as well as the lignin content, remain unchanged. The cell wall-targeted AGU115 affects those glucuronate substitutions of xylan, which are accessible to UX1 antibody and constitute a small fraction in Arabidopsis, whereas majority of (Me)GlcA substitutions are resistant, most likely due to the shielding by acetyl groups. Plants expressing AGU115 do not show any defects under laboratory conditions indicating that the glucoronoxylan epitope of xylan is not essential under these conditions)
Cloning: expresssion in Arabidopsis thaliana
Names used: Agu115

Septiningrum, K.; Ohi, H.; Waeonukul, R.; Pason, P.; Tachaapaikoon, C.; Ratanakhanokchai, K.; Sermsathanaswadi, J.; Deng, L.; Prawitwong, P.; Kosugi, A. The GH67 alpha-glucuronidase of Paenibacillus curdlanolyticus B-6 removes hexenuronic acid groups and facilitates biodegradation of the model xylooligosaccharide hexenuronosyl xylotriose (2015), Enzyme Microb. Technol., 71, 28-35.
Organisms: Paenibacillus curdlanolyticus, Paenibacillus curdlanolyticus B-6
Protein: A0A0A0V7L5 (cf. EC 3.2.1.131) [Paenibacillus curdlanolyticus, Paenibacillus curdlanolyticus B-6]
Substrates and products: 4-O-methyl-alpha-D-glucopyranosyl-(1->2)-beta-D-xylopyranosyl-(1->4)-beta-D-xylopyranose + H2O => 4-O-methyl-alpha-D-glucopyranose + 4-O-beta-D-xylopyranosyl-beta-D-xylopyranose [Paenibacillus curdlanolyticus, Paenibacillus curdlanolyticus B-6]; 4-O-methyl-beta-D-glucopyranuetaronosyl-(1->2)-beta-D-xylopyranosyl-(1->4)-beta-D-xylopyranosyl-(1->4)-beta-D-xylopyranose + H2O -> ? [Paenibacillus curdlanolyticus, Paenibacillus curdlanolyticus B-6]; hexenuronosyl xylotriose + H2O -> hexenuronic acid + xylotriose [Paenibacillus curdlanolyticus, Paenibacillus curdlanolyticus B-6]; the enzyme shows highly specific activity for methylglucoronate side groups of aldouronic acids, while no activity is observed with birchwood xylan, 4-O-methyl-D-glucurono-D-xylan, or 4-nitrophenyl-beta-D-glucopyranoside [Paenibacillus curdlanolyticus, Paenibacillus curdlanolyticus B-6]
Metals and ions: Co2+ (1 M, 173% of initial activity) [Paenibacillus curdlanolyticus]; Cu2+ (1 M, 194% of initial activity) [Paenibacillus curdlanolyticus]; Fe3+ (1 M, 244% of initial activity) [Paenibacillus curdlanolyticus]; Ni2+ (1 M, 119% of initial activity) [Paenibacillus curdlanolyticus]
Inhibitors (-): Ca2+ (1 M, 47% of initial activity) [Paenibacillus curdlanolyticus]; K+ (1 M, 70% of initial activity) [Paenibacillus curdlanolyticus]; Mg2+ (1 M, 88% of initial activity) [Paenibacillus curdlanolyticus]; Mn2+ (1 M, 78% of initial activity) [Paenibacillus curdlanolyticus]; Zn2+ (1 M, 71% of initial activity) [Paenibacillus curdlanolyticus]
KM: 1.67 mM for 4-O-methyl-beta-D-glucopyranuetaronosyl-(1->2)-beta-D-xylopyranosyl-(1->4)-beta-D-xylopyranosyl-(1->4)-beta-D-xylopyranose (pH 6.0, 40°C) [Paenibacillus curdlanolyticus]
kcat: 1082 s-1 for 4-O-methyl-beta-D-glucopyranuetaronosyl-(1->2)-b-D-xylopyranosyl-(1->4)-beta-D-xylopyranosyl-(1->4)-beta-D-xylopyranose (pH 6.0, 40°C) [Paenibacillus curdlanolyticus]
Subunits: x * 77300, calculated [Paenibacillus curdlanolyticus]
Molecular weight: 77300 Da (x * 77300, calculated) [Paenibacillus curdlanolyticus]
pH optimum: 6 [Paenibacillus curdlanolyticus]
Temperature optimum: 40 °C [Paenibacillus curdlanolyticus]
pH stability: 4-7 [Paenibacillus curdlanolyticus]
Application: degradation (intracellular extract from Paenibacillus curdlanolyticus B-6, with synergistic alpha-glucuronidase and beta-xylosidase activities, degrades hexenuronosyl xylotriose to hexenuronic acid and xylotriose) [Paenibacillus curdlanolyticus]
Names used: AugA [Paenibacillus curdlanolyticus]; GH67 [Paenibacillus curdlanolyticus]

Wang, W.; Yan, R.; Nocek, B.P.; Vuong, T.V.; Di Leo, R.; Xu, X.; Cui, H.; Gatenholm, P.; Toriz, G.; Tenkanen, M.; Savchenko, A.; Master, E.R. Biochemical and structural characterization of a five-domain GH115 alpha-Glucuronidase from the marine bacterium Saccharophagus degradans 2-40T (2016), J. Biol. Chem., 291, 14120-14133.
Organisms: Saccharophagus degradans, Saccharophagus degradans DSM 17024
Protein: Sde_1755 (Q21JW4) [Saccharophagus degradans, Saccharophagus degradans DSM 17024]
Substrates and products: birchwood xylan + H2O -> 4-O-methyl-D-glucuronic acid + D-glucuronic acid + ? [Saccharophagus degradans, Saccharophagus degradans DSM 17024]; the enzyme shows activity toward glucuronoxylan and oligomers thereof with preference toward 4-O-methyl glucopyranosyluronic acid linked to internal xylopyranosyl residues [Saccharophagus degradans, Saccharophagus degradans DSM 17024]; oat spelt xylan + H2O -> 4-O-methyl-D-glucuronic acid + D-glucuronic acid + ? (product: 1% of the activity with birchwood xylan) [Saccharophagus degradans, Saccharophagus degradans DSM 17024]; spruce arabinoxylan + H2O -> 4-O-methyl-D-glucuronic acid + D-glucuronic acid + ? (product: 37% of the activity with birchwood xylan) [Saccharophagus degradans, Saccharophagus degradans DSM 17024]
Inhibitors (-): Ag+ (1 mM, 30% residual activity) [Saccharophagus degradans]; Cd2+ (1 mM, 40% residual activity) [Saccharophagus degradans]; Cu2+ (1 mM, no residual activity) [Saccharophagus degradans]; Hg2+ (1 mM, no residual activity) [Saccharophagus degradans]; not inhibitory: EDTA at 10 mM [Saccharophagus degradans]; Ni2+ (1 mM, 70% residual activity) [Saccharophagus degradans]; Zn2+ (1 mM, 10% residual activity) [Saccharophagus degradans]
KM: for birchwood xylan (km vaule of wild-type 43 mg/ml, pH 6.5, 40°C) [Saccharophagus degradans]
kcat: 0.008 s-1 for birchwood xylan (mutant R331A, pH 6.5, 40°C) [Saccharophagus degradans]; 0.3 s-1 for birchwood xylan (mutant E381A, pH 6.5, 40°C) [Saccharophagus degradans]; 1 s-1 for birchwood xylan (mutant D215A, pH 6.5, 40°C) [Saccharophagus degradans]; 86 s-1 for birchwood xylan (mutant F696A, pH 6.5, 40°C) [Saccharophagus degradans]; 116 s-1 for birchwood xylan (mutant W689A, pH 6.5, 40°C) [Saccharophagus degradans]; 129 s-1 for birchwood xylan (mutant W773A, pH 6.5, 40°C) [Saccharophagus degradans]; 289 s-1 for birchwood xylan (wild-type, pH 6.5, 40°C) [Saccharophagus degradans]
kcat/KM: for birchwood xylan (kcat/Km value of wild-type 6.7 ml/s/ml, pH 6.5, 40°C) [Saccharophagus degradans]
Variants: D215A (15fold decrease in catalytic efficiency) [Saccharophagus degradans]; D335A (complete loss of activtiy) [Saccharophagus degradans]; D335A (weak binding of substrate) [Saccharophagus degradans]; E216A (complete loss of activtiy) [Saccharophagus degradans]; E381A (330fold decrease in catalytic efficiency) [Saccharophagus degradans]; F696A (3-5fold decrease in kcat value) [Saccharophagus degradans]; R331A (26000fold decrease in catalytic efficiency) [Saccharophagus degradans]; W689A (3-5fold decrease in kcat value) [Saccharophagus degradans]; W773A (3-5fold decrease in kcat value) [Saccharophagus degradans]
Subunits: dimer (2 * 109992, calculated) [Saccharophagus degradans]
Molecular weight: 70800 Da (sedimentation-equilibrium ultracentrifugation) [Saccharophagus degradans]
pH optimum: 6.5 [Saccharophagus degradans]
pH stability: 5.5-9.5 (4°C, 24 h, more than 50% resiudal activity) [Saccharophagus degradans]
Thermal stability: 35 °C (half-life 90 min) [Saccharophagus degradans]; 40 °C (half-life 60 min) [Saccharophagus degradans]; 50 °C (half-life 2 min) [Saccharophagus degradans]; 70 °C (2 min, complete loss of activtiy) [Saccharophagus degradans]
Crystal structure: structure reveals a five-domain architecture, with an additional insertion C+ domain that has significant impact on the domain arrangement of the protein monomer and its dimerization. The participation of domain C+ in substrate binding is supported by reduced substrate inhibition upon introducing W773A, W689A, and F696A substitutions within this domain. In addition to Asp335, residue Glu216 is essential for the catalytic activtiy [Saccharophagus degradans]
Cloning: expression in Escherichia coli [Saccharophagus degradans]
Names used: Agu115A [Saccharophagus degradans]; Sde_1755 [Saccharophagus degradans]

Bajwa, P.; Harrington, S.; Dashtban, M.; Lee, H. Expression and characterization of glycosyl hydrolase family 115 alpha-glucuronidase from Scheffersomyces stipitis (2016), Ind. Biotechnol., 12, 98-104 .
Organisms: Scheffersomyces stipitis
Substrates and products: aldopentaouronic acid + H2O -> 4-O-methylglucuronic acid + ? (high activity); aldotetraouronic acid + H2O -> 4-O-methylglucuronic acid + ? (highest activity); beechwood xylan + H2O -> 4-O-methylglucuronic acid + ? (low activity); birchwood xylan + H2O -> 4-O-methylglucuronic acid + ? (very low activity); oat spelt xylan + H2O -> 4-O-methylglucuronic acid + ? (negligible activity)
KM: 8.2 mM for aldotetraouronic acid (at pH 4.0 and 50°C); 9 mM for aldopentaouronic acid (at pH 4.0 and 50°C)
kcat: 19.4 s-1 for birchwood xylan (at pH 4.0 and 50°C); 24.2 s-1 for beechwood xylan (at pH 4.0 and 50°C); 51.1 s-1 for aldopentaouronic acid (at pH 4.0 and 50°C); 69.2 s-1 for aldotetraouronic acid (at pH 4.0 and 50°C)
Subunits: x * 150000, SDS-PAGE
pH optimum: 4
pH range: 3-8.5
Temperature optimum: 50 °C
Cloning: expressed in Pichia pastoris strain X33
Purification: Ni-Sepharose column chromatography
Names used: Agu115; glycosyl hydrolase family 115 alpha-glucuronidase